Pathway figure: Regulation of GSK-3B activity
Paper: GSK-3 Inhibitors and Tooth Repair: An Ethical Analysis. Sorin Hostiuc, et al. Front Pharmacol. 2018;9:1495. PMC6330321, F1
Possible Homo sapiens genes, matched automatically to the figure's text: GSK3A, GSK3B, WNT1, WNT2, WNT2B, WNT3, WNT3A, WNT4, WNT6, WNT7A, WNT7B, WNT8A, WNT8B, WNT9A, WNT9B, WNT10A, WNT10B, WNT11, WNT16, WNT5A, WNT5B, IGF1, FZD1, FZD10, FZD2, FZD3, FZD4, FZD5, FZD6, FZD7, FZD8, FZD9, PIK3CA, PIK3CB, PIK3CD, PIK3CG, PIK3R3, PIK3R4, PIK3R5, PIK3R6, PIK3R1, PIK3R2, AKT1, AKT2, AKT3, CTNNB1, HNF4A

Caption: Regulation of GSK-3β activity. GSK-3β is constitutively active in most tissues and most commonly regulated by inhibitory phosphorylation on Ser9. The most relevant extracellular signaling pathways known to negatively regulate GSK-3β activity are those of insulin/insulin-like growth factor I and Wnt. In the canonical Wnt signaling pathway, Wnt stabilizes levels of β-catenin. Subsequently, stabilized β-catenin initiates the transcription of target genes. GSK-3β phosphorylates several components of this transduction pathway, β-catenin being the most widely characterized. Phosphorylated β-catenin is recognized by ubiquitin and targeted for proteasomal degradation (). In addition, Akt phosphorylate Ser9 of GSK-3β in the context of insulin signaling pathway (). Consequently, signals that modify GSK-3β activity are expected to alter β-catenin levels (). From , CC License.
